EC 3.1.1.64, all-trans-retinyl-palmitate hydrolase (SABIO-RK enzyme)
Other names: all-trans-retinyl-palmitate acylhydrolase
Class: Hydrolases > Acting on ester bonds > Carboxylic ester hydrolases

Reactions measured:
- H2O + All-trans-Retinyl palmitate <-> Palmitate + Retinol
- H2O + All-trans-Retinyl palmitate <-> Palmitate + 11-cis-Retinol